1,7-N-heptylene-bis-9,9'-amino-1,2,3,4-tetrahydroacridine
Bos taurus, Comparative Toxicogenomics Database, MeSH C122128

Interactions in context:
- 1,7-N-heptylene-bis-9,9'-amino-1,2,3,4-tetrahydroacridine binds to and results in decreased activity of ACHE protein (PMID 27238725)
